# Huntington's disease

Organism: Mus musculus
Source: PhosphoSitePlus disease-associated sites

Proteins with decreased modification (1):
- Ppp1r1b (protein phosphatase 1, regulatory inhibitor subunit 1B): T34-p decreased (decreased in Huntington's disease mouse model); PMID 10829080
